SynGO synapse annotation of Slc1a2
GO-CAM causal activity model. Organism: Mus musculus.
Rationale: Fig 5B-F, Synaptosomal uptake of L-[ 3H]glutamate was significantly decreased in neuronal GLT-1 knock-out but not in astrocytic GLT-1 knock-out. Literal: "The uptake in GFAP/cre- mice (n = 4) was decreased to 25.6 ± 2.2% of control by application of 300 μm DHK. In contrast, neuronal deletion of GLT-1 produced a major loss in synaptosomal uptake of glutamate, which was reduced to 44.3 ± 3.4% (p < 0.05, n = 5) of the controls in these experiments using a single concentration (10 μm) of glutamate (Fig. 5B). Pharmacological inhibition by DHK (300 μm) resulted in decrease in syn/cre- (reduced to 26.9 ± 3.3% of controls, n = 5) and syn/cre+ (reduced to 17.2 ± 2.8% of controls, n = 5) mice. The uptake activities in all genotypes were greatly inhibited, to 15.0 ± 2.8% (GFAP/cre-), 9.0 ± 1.1% (GFAP/cre+), 14.7 ± 3.4% (syn/cre-), and 11.7 ± 1.8% (syn/cre+) of control, respectively, by 30 μm TBOA, which is a broad-spectrum competitive high affinity glutamate transporter antagonist (Fig. 5A,B). Increasing the concentration of TBOA to 300 μm almost completely abolished the glutamate uptake in all the genotypes (reduced to 4.5 ± 1.3%, 3.5 ± 1.2%, 2.8 ± 1.3% and 2.7 ± 0.8% of control in GFAP/cre-, GFAP/cre+, syn/cre-, and syn/cre+ mice, respectively; Fig. 5A,B). Given prior genetic evidence that synaptosomal glutamate uptake is almost exclusively mediated by GLT-1 (Tanaka et al., 1997), the discrepancy between the effectiveness of DHK and TBOA in inhibiting glutamate uptake in synaptosomes from the conditional knock-outs and control animals seemed likely to be due to the relatively low affinity of DHK (Robinson et al., 1993; Chen et al., 2002; Kabakov and Rosenberg, 2009), and the fact that in these assays we used 10 μm glutamate. Indeed, we found that, at a glutamate concentration of 0.5 μm, 300 μm DHK abolished ~85% of the glutamate uptake in crude synaptosomes isolated from syn/cre+ mice and their controls (data not shown). We also performed saturation assay of glutamate uptake into crude synaptosomes from the mutant mice and their littermate controls to determine maximal velocity (Vmax) and glutamate binding affinity (Km) values for glutamate transport (Fig. 5C,D). Vmax values determined using GFAP/cre+ brain synaptosomes were, in two experiments, 11.1 (Fig. 5C) and 19.2 pmol/μg/min, similar to values obtained using GFAP/cre- brain synaptosomes [11.7 (Fig. 5C) and 18.3 pmol/μg/min]. Km values were 9.7 (Fig. 5C) and 10.2 μm for the GFAP/cre- mice and 12.4 (Fig. 5C) and 13.0 μm for the GFAP/cre+ mice. The mean Vmax value of syn/cre+ synaptosomes in four experiments was 7.2 ± 0.9 pmol/μg/min (n = 4), significantly lower (40.5%) than that of syn/cre- synaptosomes (12.1 ± 1.8 pmol/μg/min, n = 4, p < 0.05). There was no difference in Km values between the syn/cre- (9.7 ± 0.6 μm, n = 4) and syn/cre+ mice (11.8 ± 0.9 μm, n = 4, p > 0.05). Pooled data from the four experiments that were performed are shown in Figure 5D. Similar results were observed when d-[3H]aspartate was used instead of l-[3H]glutamate for the measurement of synaptosomal uptake in astrocytic or neuronal GLT-1 knock-out mice (Fig. 5E,F). No significant reduction was found in the d-aspartate uptake in the astrocytic GLT-1 knock-out mice (reduced to 87.5 ± 14.5% of control, n = 3, p = 0.49; Fig. 5E). Neuronal deletion of GLT-1 caused a significant decrease of d-aspartate uptake (reduced to 51.3 ± 5.4% of control, n = 3, p < 0.05; Fig. 5F).". Experimental description: Conditional KO mice for SLC1A2 are used Literal from M&M "Generation of GLT-1 conditional knock-out mice The conditional targeting construct was generated using the method of recombination-mediated genetic engineering (recombineering) developed by Liu et al. (2003). The specific locations of elements in the final construct are defined by their positions in the Genome Reference Consortium Mouse Build 38 (GRCm38)."
Gene products: Slc1a2

Annotated activities:
1. activity of Slc1a2 [PMID 25834045]
   part of: neurotransmitter reuptake (occurs in glutamatergic synapse (part of forebrain)) [PMID 25834045]